hsa-miR-4665-3p
Mus musculus, miRTarBase

Content: experimentally tested microRNA to target interactions; genes are those of the organism named

Weak evidence from HITS-CLIP聽, PMID 24038734 (1):
Vav3
